Organism: Pseudomonas aeruginosa (strain LESB58)

Sub-pathway: succinate from succinyl-CoA (ligase route)
Step 1 of 1: Succinate--CoA ligase [ADP-forming] subunit beta, gene sucC (PLES_37391), UniProt B7UVD3, EC 6.2.1.5
  succinyl-CoA + ADP + phosphate => succinate + ATP + CoA [RHEA:17661]
  succinyl-CoA + GDP + phosphate => GTP + succinate + CoA [RHEA:22120]
  Cofactors: Mg(2+)
  Evidence for the pathway: by sequence model

Pathway: tricarboxylic acid cycle (carbohydrate metabolism) in Pseudomonas aeruginosa (strain LESB58).
